Automatic matches of the figure's words to Homo sapiens gene names (unchecked): SLC7A11, TFRC, NFE2L2, GPX4, POR, ACSL4, AIFM2, GCH1, DHODH, MGST1

Caption: Overview of ferroptosis. The SLC7A11-GSH-GPX4 pathway and GPX4-independent pathways (such as AIFM2, GCH, DHODH, and MGST1) inhibit lipid peroxidation, whereas ACSL4, ALOX, and POR promote peroxidation of PUFA-containing phospholipids (PUFA-PL). Cystine is transported into cells by SLC7A11 and rapidly reduced to cysteine, which is utilized for GSH synthesis. GPX4 inhibits lipid peroxidation, the primary driver of ferroptosis, by converting GSH to GSSG. The transcription factor NFE2L2 serves as a key antioxidant system by upregulating genes involved in both GPX4-dependent and GPX4-independent pathways. Lipid peroxidation generates 4HNE, which can induce membrane damage and release DAMPs. Conversely, the endosomal sorting complex required for transport (ESCRT-III) machinery acts as a protective mechanism that delays membrane damage. TFRC increases intracellular iron levels, thereby promoting lipid peroxidation and ferroptosis
Paper: International consensus guidelines for the definition, detection, and interpretation of autophagy-dependent ferroptosis. Xin Chen, et al. Autophagy. 2024 Mar 5;20(6). PMC11210914, F1
Pathway figure: Ferroptosis
